Reaction: ubiquinol-9 (MNXM1094084) + D-glucono-1,5-lactone (MNXM1369177) = ubiquinone-9 (MNXM1363635) + beta-D-glucose (MNXM1364060)
Mass and charge balanced.
Compounds:
- ubiquinol-9 (MNXM1094084; chebi:84424), C54H84O4, charge 0, SMILES COC1=C(O)C(C)=C(C/C=C(\C)CC/C=C(\C)CC/C=C(\C)CC/C=C(\C)CC/C=C(\C)CC/C=C(\C)CC/C=C(\C)CC/C=C(\C)CCC=C(C)C)C(O)=C1OC
- D-glucono-1,5-lactone (MNXM1369177; chebi:16217), C6H10O6, charge 0, SMILES O=C1O[C@H](CO)[C@@H](O)[C@H](O)[C@H]1O
- ubiquinone-9 (MNXM1363635; chebi:18160), C54H82O4, charge 0, SMILES COC1=C(OC)C(=O)C(C/C=C(\C)CC/C=C(\C)CC/C=C(\C)CC/C=C(\C)CC/C=C(\C)CC/C=C(\C)CC/C=C(\C)CC/C=C(\C)CCC=C(C)C)=C(C)C1=O
- beta-D-glucose (MNXM1364060; chebi:15903), C6H12O6, charge 0, SMILES OC[C@H]1O[C@@H](O)[C@H](O)[C@@H](O)[C@@H]1O

The same reaction in each source database:
- ModelSEED: beta-D-Glucose + Ubiquinone-9 = Gluconolactone + ubiquinol(9)

Names: membrane-bound glucose dehydrogenase; D-glucose:ubiquinone oxidoreductase; GLUCDEHYDROG-RXN.c.metaexp.CPD-9957_UBIQUINONE-9; Glucose dehydrogenase (pyrroloquinoline-quinone); Quinoprotein glucose dehydrogenase; bound glucose dehydrogenase; glucose dehydrogenase; glucose dehydrogenase (PQQ-dependent); glucose dehydrogenase (pyrroloquinoline-quinone); mGDH; quinoprotein D-glucose dehydrogenase; quinoprotein glucose dehydrogenase; GLUCDEHYDROG-RXN.p.metaexp.CPD-9957_UBIQUINONE-9; GLUCDEHYDROG-RXN.w.brachyexp.CPD-9957_UBIQUINONE-9; quinoprotein glucose dehydrogenase (PQQ, quinone)
EC numbers: 1.1.5.2 (quinoprotein glucose dehydrogenase (PQQ, quinone))
Source identifiers: ModelSEED rxn36727, ModelSEED rxn36730, ModelSEED rxn39002
MetaNetX MNXR181995
